Left side:
- an (R,S)-glycero-3-phospho-(3'-acyl-1'-glycerol) [(R,S)-glycero-3-phospho-(3'-acyl-1'-glycerol)(1−)]: CHEBI:232393; formula C7H13O9PR, charge -1; SMILES *C(=O)OC[C@H](O)COP(=O)([O-])OC[C@H](O)CO
- a 1-acyl-sn-glycerol [1-acyl-sn-glycerol]: CHEBI:64683; formula C4H7O4R, charge 0; SMILES *C(=O)OC[C@@H](O)CO
Right side:
- a 3-acyl-sn-glycero-1-phospho-(3'-acyl-1'-sn-glycerol) [2,2'-lysobisphosphatidate]: CHEBI:77717; formula C8H12O10PR2, charge -1; SMILES [1*]C(=O)OC[C@H](O)COP(=O)([O-])OC[C@@H](O)COC([2*])=O
- glycerol: CHEBI:17754; formula C3H8O3, charge 0; SMILES OCC(O)CO
Reaction SMILES (left to right): *C(=O)OC[C@H](O)COP(=O)([O-])OC[C@H](O)CO.*C(=O)OC[C@@H](O)CO>>[1*]C(=O)OC[C@H](O)COP(=O)([O-])OC[C@@H](O)COC([2*])=O.OCC(O)CO
Status: approved, chemically balanced.

Enzymes curated in Swiss-Prot (10 proteins, 8 organisms):
- Homo sapiens (Human): PLD3, 5'-3' exonuclease PLD3 (Q8IV08; physiological direction left-to-right; experimental; PMID:39423811); PLD4, 5'-3' exonuclease PLD4 (Q96BZ4; physiological direction left-to-right; experimental; PMID:39423811)
- Bos taurus (Bovine): PLD3, 5'-3' exonuclease PLD3 (Q2KJJ8; physiological direction left-to-right; by similarity)
- Macaca fascicularis (Crab-eating macaque) (Cynomolgus monkey): PLD3, 5'-3' exonuclease PLD3 (Q4R583; physiological direction left-to-right; by similarity)
- Mus musculus (Mouse): Pld3, 5'-3' exonuclease PLD3 (O35405; physiological direction left-to-right; by similarity); Pld4, 5'-3' exonuclease PLD4 (Q8BG07; physiological direction left-to-right; by similarity)
- Pongo abelii (Sumatran orangutan) (Pongo pygmaeus abelii): PLD3, 5'-3' exonuclease PLD3 (Q5R4Y7; physiological direction left-to-right; by similarity)
- Rattus norvegicus (Rat): Pld3, 5'-3' exonuclease PLD3 (Q5FVH2; physiological direction left-to-right; by similarity)
- Xenopus laevis (African clawed frog): pld3, 5'-3' exonuclease PLD3 (Q6PB03; physiological direction left-to-right; by similarity)
- Xenopus tropicalis (Western clawed frog) (Silurana tropicalis): pld3, 5'-3' exonuclease PLD3 (Q640B3; physiological direction left-to-right; by similarity)

Literature: PMID:39423811

These participants make up RHEA:82563: an (R,S)-glycero-3-phospho-(3'-acyl-1'-glycerol) + a 1-acyl-sn-glycerol = a 3-acyl-sn-glycero-1-phospho-(3'-acyl-1'-sn-glycerol) + glycerol
General form of 1 reaction(s):
- 3-lyso-sn-glycero-1-phospho-(3'-(9Z-octadecenoyl)-1'-sn-glycerol) + 1-(9Z-octadecenoyl)-sn-glycerol = 3-(9Z-octadecenoyl)-sn-glycero-1-phospho-(3'-(9Z-octadecenoyl)-1'-sn-glycerol) + glycerol (RHEA:82567)
